Data on one enzyme class from the literature (BRENDA)
Reaction: 3-hydroxypimeloyl-CoA + NAD+ = 3-oxopimeloyl-CoA + NADH + H+

Reaction and mechanism:
- 3-hydroxypimeloyl-CoA + NAD+ = 3-oxopimeloyl-CoA + NADH + H+ (Involved in the anaerobic pathway of benzoate degradation in bacteria); Rhodopseudomonas palustris, Pseudomonas sp. [Harwood 1997, Gallus C.; Schink 1994, Koch 1993]

Natural substrates and products:
- 3-hydroxypimeloyl-CoA + NAD+ <=> 3-oxopimeloyl-CoA + NADH; Rhodopseudomonas palustris, Pseudomonas sp., Pseudomonas sp. LP-1 [Harwood 1997, Gallus C.; Schink 1994]
- 3-hydroxypimeloyl-CoA + NAD+ <=> 3-oxopimeloyl-CoA + NADH (first non-cyclic intermediate from benzoyl-CoA degradation pathway by beta-oxidation); Rhodopseudomonas palustris, Pseudomonas sp., Pseudomonas sp. K172 [Koch 1993]

Cofactors:
- CoA (CoA thioester formation is the first step in benzoate degradation); Rhodopseudomonas palustris, Pseudomonas sp. [Harwood 1997, Gallus C.; Schink 1994, Koch 1993]
- NAD+; Rhodopseudomonas palustris, Pseudomonas sp. [Harwood 1997, Gallus C.; Schink 1994, Koch 1993]

Source tissue:
- cell culture; Rhodopseudomonas palustris, Pseudomonas sp. [Harwood 1997, Gallus C.; Schink 1994, Koch 1993]

Enzyme: EC 1.1.1.259: 3-hydroxypimeloyl-CoA dehydrogenase.
Class: Oxidoreductases > Acting on the CH-OH group of donors > With NAD+ or NADP+ as acceptor
BRENDA pathways: benzoyl-CoA degradation
KEGG pathways: Benzoate degradation; Microbial metabolism in diverse environments
MetaCyc pathways: benzoyl-CoA degradation II (anaerobic); benzoyl-CoA degradation III (anaerobic); crotonate fermentation (to acetate and cyclohexane carboxylate)
Protein:
- Pseudomonas sp., Rhodopseudomonas palustris, Pseudomonas sp. LP-1, Pseudomonas sp. K172 [Harwood 1997, Gallus C.; Schink 1994, Koch 1993]
- anaerobically grown on benzoate and nitrate; Pseudomonas sp. [Koch 1993]

References:
[Harwood 1997] Harwood, C.S.; Gibson, J. Shedding light on anaerobic benzene ring degradation: a process unique to prokaryotes? (1997), J. Bacteriol., 179, 301-309.
[Gallus C.; Schink 1994] Gallus C.; Schink, B. Anaerobic degradation of pimelate by newly isolated denitrifying bacteria (1994), Microbiology, 140, 409-4016.
[Koch 1993] Koch, J.; Eisenreich, W.; Bacher, A.; Fuchs, G. Products of enzymatic reduction of benzoyl-CoA, a key reaction in anaerobic aromatic metabolism (1993), Eur. J. Biochem., 211, 649-661.